SLC25A3: innate immunity interactions
Curated in InnateDB. Organism: Homo sapiens.

- ADRB2 interacts with SLC25A3 (physical association). coimmunoprecipitation, epithelial cell, embryonic kidney cell line, PMID 23798571; affinity chromatography technology, PMID 23798571
- SLC25A3 interacts with CDK2 (physical association). coimmunoprecipitation, embryonic stem cell line, PMID 21319273; affinity chromatography technology, PMID 21319273
- SMAD2 interacts with SLC25A3 (physical association). tandem affinity purification, keratinocyte, keratinocyte cell line, PMID 18729074; affinity chromatography technology, PMID 18729074